A KEGG ortholog group

## Functional classification
  KEGG Orthology (KO) > Not Included in Pathway or Brite > Unclassified: metabolism > Enzymes with EC numbers
  Enzymes > 5. Isomerases > 5.4  Intramolecular transferases > 5.4.99  Transferring other groups > 5.4.99.65  this ortholog

The ortholog described above: pre-alpha-onocerin synthase
KEGG ortholog K22964
Symbol: LCC
EC: 5.4.99.65

## References
  Araki T et al. Onocerin Biosynthesis Requires Two Highly Dedicated Triterpene Cyclases in a Fern Lycopodium clavatum. Chembiochem 17:288-90 (2016) PMID:26663356
